Gemin5 delivers snRNA precursors to the SMN complex for snRNP biogenesis
Gemin5 delivers snRNA precursors to the SMN complex for snRNP biogenesis. Jeongsik Yong, et al. Mol Cell. ;38(4):551-562. PMC2901871, F7

The point of inhibition of the two classes of inhibitors, protein synthesis inhibitors and ROS, identified from high throughput screens are indicated. For simplicity, the SMN complex is depicted as a dimer. A detailed description of the model is provided in the text.

Possible Homo sapiens genes, matched automatically to the figure's text: PHAX, GEMIN5, GEMIN4, GEMIN8, GEMIN7, GEMIN6, GEMIN2
